Organism: Homo sapiens

Regulation collected from pathway and interaction resources:
1. AKT1 (RAC-alpha serine/threonine-protein kinase) inhibits [this gene product] [ACSN, HINT, HPRD, HPRD-phos, InnateDB, Kinexus, NCI-PID, PhosphoPoint, PhosphoSite, REACH, Reactome, SIGNOR, SPIKE, Sparser, dbPTM, iPTMnet, phosphoELM; PMID 10722653, 10949026, 11274345, 11715018, 11756412, 11923280, 12408816, 15169778, 15808505, 16697215, 17052453, 17277771, 17461779, 17517883, 17680028, 18000759, 18372248, 18570873, 18636226, 19143635, 19151919, 19568798, 19720745, 20138985, 20214616, 20398329, 20832730, 21157483, 9812896, 12524439, 17386266, 34941261, 14973226, 18669648, 19413330, 19651622, 20068231, 17081983, 11352916, 12820960, 12869586, 17329361, 17510057, 19446321, 23415227, 19690332]
2. MTOR (Serine/threonine-protein kinase mTOR) inhibits [this gene product] [HINT, HPRD, InnateDB, PhosphoSite, REACH, SIGNOR, SPIKE, Sparser, Wang, iPTMnet, phosphoELM; PMID 17277771, 17517883, 17604271, 18030348, 18570873, 19114562, 19446321, 23953116, 29236692, 31601764, 35271311, 17386266, 26876939, 18372248, 28978182]
3. AKT2 (RAC-beta serine/threonine-protein kinase) inhibits [this gene product] [ACSN, HPRD, HPRD-phos, NCI-PID, PhosphoPoint, PhosphoSite, REACH, Reactome, SIGNOR, Sparser, iPTMnet, phosphoELM; PMID 17277771, 17517883, 18372248, 12524439, 14973226, 18669648, 19413330, 19651622, 20068231, 17081983, 11352916, 17329361, 23682635, 17386266]
4. RHEB (GTP-binding protein Rheb) activates [this gene product] [ACSN, NCI-PID, Wang; PMID 16636147, 17604271, 18466115, 19143635, 12820960, 12869586, 17277771, 17386266, 17510057, 19446321]
5. TSC2 (Tuberin) inhibits [this gene product] [ACSN; PMID 14551205, 16636147, 17604271, 17680028, 17693255, 20146692]
6. AKT3 (RAC-gamma serine/threonine-protein kinase) inhibits [this gene product] [ACSN, KEGG, Reactome, SPIKE; PMID 17277771, 17517883, 18372248, 17440074]
7. PIM1 (Serine/threonine-protein kinase pim-1) acts on [this gene product] [InnateDB, REACH, Sparser, iPTMnet; PMID 19276681, 20352231, 27604488, 28978182]
8. PKM (Pyruvate kinase PKM) acts on [this gene product] [PhosphoSite, REACH, RLIMS-P, Sparser; PMID 26876154, 30283496]
9. DYRK3 (Dual specificity tyrosine-phosphorylation-regulated kinase 3) inhibits [this gene product] [HPRD, PhosphoSite, REACH, SIGNOR, Sparser, iPTMnet, phosphoELM; PMID 23415227]
10. Signalling regulators without a cited paper, each acts on [this gene product]: PDK1 [HPRD, PhosphoSite, phosphoELM]
11. Signalling regulators without a cited paper, each activates [this gene product]: PRKACA [KEGG]
12. Signalling regulators without a cited paper, each inhibits [this gene product]: RRAGA, RRAGB, RRAGC, RRAGD [Wang]
13. FOXP3 (Forkhead box protein P3) regulates transcription of [this gene product] [HTRIdb; PMID 20554955]
14. HIF1A (Hypoxia-inducible factor 1-alpha) regulates transcription of [this gene product] [HTRIdb; PMID 19828020]
15. Phosphorylation at Ser183 by MTOR [PhosphoSite, REACH, SIGNOR, Sparser; PMID 17517883, 18372248, 26876939, 28978182]
16. Phosphorylation at Ser202 by PKM [PhosphoSite, REACH, RLIMS-P, Sparser; PMID 26876154, 30283496]
17. Phosphorylation at Ser203 by PKM [PhosphoSite, REACH, RLIMS-P, Sparser; PMID 26876154]; MTOR [HPRD, PhosphoSite, phosphoELM]
18. Phosphorylation at Ser212 by MTOR [PhosphoSite, SIGNOR; PMID 18372248]
19. Phosphorylation at Ser221 by MTOR [PhosphoSite, REACH, SIGNOR, Sparser; PMID 18372248, 26876939, 28978182]; AKT1 [KEA; PMID 18372248]
20. Phosphorylation at Ser241 by MTOR [PhosphoSite]
21. Phosphorylation at Thr246 by AKT1 [HPRD, KEA, NCI-PID, PhosphoSite, REACH, Reactome, SIGNOR, Sparser, dbPTM; PMID 12524439, 14973226, 18669648, 19413330, 19651622, 20068231, 17081983, 11352916, 12820960, 12869586, 17277771, 17329361, 17386266, 17510057, 19446321, 23415227, 19690332]; AKT2 [HPRD, KEA, NCI-PID, REACH, Reactome, SIGNOR, Sparser; PMID 12524439, 14973226, 18669648, 19413330, 19651622, 20068231, 17081983, 11352916, 17329361, 23682635]; DYRK3 [PhosphoSite, REACH, SIGNOR, Sparser; PMID 23415227]
22. Phosphorylation at Thr266 by AKT1 [HPRD, PhosphoSite, phosphoELM]; DYRK3 [HPRD, PhosphoSite, phosphoELM]; AKT2 [HPRD, PhosphoSite, phosphoELM]; PDK1 [HPRD, PhosphoSite, phosphoELM]
23. Binding partners, no direction known: [this gene product] [HINT, Lit-BM-17; PMID 26578655]; EIF6 [HPRD, SPIKE; PMID 16169070]; MLST8 [HINT, Wang; PMID 29236692]; TCEA2 [HPRD, InnateDB, SPIKE; PMID 16169070]; YWHAB [HINT, IntAct; PMID 18372248, 24255178, 33961781, 36931259]; YWHAG [HINT, HPRD; PMID 33961781, 35271311, 36931259, 15324660]; YWHAH [HINT, IntAct; PMID 12524439, 33961781, 35271311, 36931259]; YWHAZ [HINT, InnateDB, SPIKE; PMID 15161933, 35271311]

Intercellular roles and location: intracellular
SIGNOR pathways: MTOR Signaling
NetPath pathways: Thyroid-stimulating hormone (TSH)

Target: AKT1S1
Identifier: Q96B36
Protein name: Proline-rich AKT1 substrate 1